MNXR113697: dimethylallyl-diphosphate:verruculogen dimethylallyl-O-transferase

Reaction: diphosphate (MNXM11) + fumitremorgin A (MNXM125782) = dimethylallyl diphosphate (MNXM132) + verruculogen (MNXM88821)
Mass and charge balanced.
Compounds:
- diphosphate (MNXM11; chebi:33019), HO7P2, charge -3, SMILES [H]OP(=O)([O-])OP(=O)([O-])[O-]
- fumitremorgin A (MNXM125782; chebi:72766), C32H41N3O7, charge 0, SMILES COC1=CC2=C(C=C1)C1=C3[C@H](CC(C)(C)OO[C@H](C=C(C)C)N23)N2C(=O)[C@@H]3CCCN3C(=O)[C@]2(O)[C@H]1OCC=C(C)C
- dimethylallyl diphosphate (MNXM132; chebi:57623), C5H9O7P2, charge -3, SMILES CC(C)=CCOP(=O)([O-])OP(=O)([O-])[O-]
- verruculogen (MNXM88821; chebi:72765), C27H33N3O7, charge 0, SMILES COC1=CC2=C(C=C1)C1=C3[C@H](CC(C)(C)OO[C@H](C=C(C)C)N23)N2C(=O)[C@@H]3CCCN3C(=O)[C@]2(O)[C@H]1O
EC numbers: 2.5.1.107 (verruculogen prenyltransferase)

The same reaction in each source database:
- KEGG R10341 (dimethylallyl-diphosphate:verruculogen dimethylallyl-O-transferase): Dimethylallyl diphosphate + Verruculogen <=> Diphosphate + Fumitremorgin A
- MetaCyc RXN-14421: prenyl diphosphate + verruculogen => fumitremorgin A + diphosphate
- Rhea 35979: verruculogen + dimethylallyl diphosphate = fumitremorgin A + diphosphate
- ModelSEED rxn40169 (dimethylallyl-diphosphate:verruculogen dimethylallyl-O-transferase): DMAPP + Verruculogen = PPi + H+ + Fumitremorgin A
